The PTS Mannose-Fructose-Sorbose (Man) Family (TC 4.A.6)

Transporter Classification Database family. Class 4: Group Translocators; subclass 4.A: Phosphotransfer-driven Group Translocators.

The Man (PTS splinter group) family is unique in several respects among PTS porter families. (1) It is the only PTS family in which members possess a IID protein; (2) It is the only PTS family in which the IIB constituent is phosphorylated on a histidyl rather than a cysteyl residue. (3) Its porter members usually exhibit broad specificity for a range of sugars, rather than being specific for just one or a few sugars. The mannose porter of E. coli, for example, can transport and phosphorylate glucose, mannose, fructose, glucosamine, N-acetylglucosamine, and N-acteylmannosamine (Plumbridge and Vimr, 1999). In addition to being a transporter and the lambda receptor for transport of its DNA across the cytoplasmic membrane it is a target receptors for class IIa, IId, and IIe bacteriocins.

The structure of the E. coli IIAMan domain has been shown to exhibit an α/β doubly wound superfold (Hu et al. 2008). The IIB domain also exhibits an α/β doubly wound superfold, but it is very dissimilar from that of the IIA domain (Orriss et al. 2003). Instead, it has the same topology as phosphoglyceromutase. Since both proteins (IIBMan and PGM) catalyze phosphoryl transfer with a phosphohistidine intermediate, both proteins show a similar distribution of active site residues, and both exhibit similar structures, they are probably homologous.

Solution structures of complexes between the isolated IIAMan and IIBMan domains of the E. coli mannose EII complex have been solved by NMR (Hu et al. 2008). The complex of wild-type IIAMan and IIBMan is a mixture of two species comprising a productive, phosphoryl transfer competent complex and a non-productive complex with the two active site histidines, His-10 of IIAMan and His-175 of IIBMan, separated by approximately 25Å. Mutation of His-10 to a glutamate to mimic phosphorylation, results in the formation of a single productive complex. The apparent equilibrium dissociation constants for the binding of both wild-type and H10E IIAMan to IIBMan are approximately the same (KD ~0.5 mM). The productive complex can readily accommodate a transition state involving a pentacoordinate phosphoryl group with trigonal bipyramidal geometry bonded to the N-ε2 atom of His-10 and the N-δ1 atom of His-175 with negligible (<0.2 Å) local backbone conformational changes in the immediate vicinity of the active site. The non-productive complex is related to the productive one by an approximately 90 degree rotation and an approximately 37 Å translation of IIBMan relative to IIAMan, leaving the active site His-175 fully exposed to solvent in the non-productive complex (Hu et al. 2008).

The cryo EM structure of the mannose Enzyme IICD complex (ManY/ManZ, respectively) has been solved to 3.52 Å resolution (Liu et al. 2019). The structure in an inward-facing conformation,reveals a three-fold symmetry axis perpendicular to the membrane. The trimer has dimensions of ~104 Å × 104 Å × 73 Å. Each protomer is composed of a ManY and ManZ, which have similar folds and are related to each other by a pseudosymmetry axis parallel to the membrane. ManY consists of nine TMSs, 1–9Y and one horizontal periplasmic amphipathic α-helix (AH1Y), with N- and C-termini of the protein on periplasmic and cytoplasmic sides, respectively. ManZ also contains nine TMSs, but two instead of one horizontal amphipathic α-helices (AH1Z and AH2Z), with N- and C-termini of the protein on cytoplasmic and periplasmic sides, respectively. However, TMSs 1–6Z are located on the cytoplasmic side of the membrane. ManYZ oligomerization is mediated by extensive interactions between two C-terminal TMSs (TMS8Y and TMS9Y) of ManY, mostly through hydrophobic residues. ManY and ManZ can be classified as CoreY, ArmY, and VmotifY as well as CoreZ, ArmZ, and VmotifZ domains, respectively. VmotifY and VmotifZ interlock to form the Vmotif domain of the complex. CoreY and CoreZ clamp the substrate, forming the Core domain. The helices AH1Y and AH1Z are designated the ArmY and ArmZ domains. The two dissimilar subunits can be topologically superimposed, but once ManY and ManZ are aligned according to their CoreY and CoreZ domains, VmotifY and VmotifZ domains swing apart due to different orientations of ArmY and ArmZ. When ManY and ManZ are aligned according to the Vmotif, the Core domains rotate in the membrane, which is assumed to be the root of the elevator mechanism of transport.

The structure shows a mannose molecule bound to each protomer, caged in an elipsoidal binding pocket of the core domain. The two loops, L12Y and L34Y, of ManY shape the top and left side of the cleft, whereas loops L12Z and L34Z of ManZ shape the bottom side of the pocket. The right-side wall is mainly constructed of residues from TMS5Z. The C6-hydroxyl of the substrate can be phosphorylated by IIB, and it orients to the solvent ready for this phosphorylation event (Liu et al. 2019). The structure and mechanism of mannose-type PTS Enzyme II complexes have been reviewed in detail (Jeckelmann and Erni 2020).

Transport via ManYZ may involve four sequential steps. The default state is probably an outward open state (modeled according to the pseudosymmetry between ManY and ManZ). In this state, the CoreZ domain approaches the VmotifZ domain. Then, the binding of the substrate to the pocket of the Core domain causes a switch to an inward-facing state through the movement of the Core relative to Vmotif. In this inward-facing state, CoreY is close to the VmotifY domain, and the substrate pocket is accessible from the cytoplasmic side. In the third step, IIB transfers the phosphory group from IIB~P to mannose. Mannose-6-P then leaves the binding site and enter the cytosol. Finally, using the energy coupled with the phosphate originally transferred from PEP, the Core domain returns to the default state, and the whole system restarts this cycle of transport (Liu et al. 2019). The EM DataBank # is EMD-9906 while the PDB # is 6K1H.

The generalized reaction catalyzed by members of the Man Family is:

Sugar (out) + PEP (in) → Sugar-P (in) + pyruvate (in).